RHCE (Homo sapiens): relations recorded in Comparative Toxicogenomics Database
This database curates links between chemicals and genes. Its gene-to-gene pairs are inferred by rule, often only because both genes are linked to the same chemical, so the cited papers may not show a direct effect.

RHCE is affected by CGP 52608 [PMID 28238834]; Delta(9)-tetrahydrocannabinol [PMID 29691375]; Licochalcone B [PMID 33647349]; N-Nitrosopyrrolidine [PMID 32234424]; O-methyleugenol [PMID 32234424]; benzo[a]pyrene [PMID 27901495, 32234424]; cadmium atom [PMID 35301059]; ethanol [PMID 23378141]; methylmercury chloride [PMID 28001369]; triclosan [PMID 30510588].
RHCE is in a complex with RORA.